Microcystin LR
KEGG compound C05371
Also called: Microcystin-LR

## Properties
- Formula: C49H74N10O12
- Exact mass: 994.5488
- Mol weight: 995.17
- Sequence: 0 Phenylacetate  1 Mtd  2 Mtd  3 Mae  4 Mtn  5 D-Glu  6 Ala 7 D-Ala  8 Leu  9 D-Asp  10 Arg  (Cyclization: 5-10)
- Type: PKNRP
- Organism: [1] Anabaena circinalis 90 [2] Oscillatoria agardhii (Planktothrix agardhii) [3] Microcystis aeruginosa
- Gene: [1] 0-1 mcyG [UP:Q7WRJ0]; 2-3 mcyD [UP:Q7WRN5]; 4-5 McyE [UP: Q7WRI6]; 6-7 mcyA [UP:Q8GFI8]; 8-9 mcyB [UP:Q7WRQ4]; 10 mcyC [UP:Q7WRJ5] [2] 0-1 mcyG [UP:Q8G985]; 2-3 mcyD [UP:Q8G987]; 4-5 mcyE [UP:Q8G986]; 6-7 McyA [UP:Q8G983]; 8-9 McyB [UP:Q8G982]; 10 McyC [UP:Q8G981] [3] 0-1 mcyG [UP:Q9RNB5]; 2-3 mcyD [UP:Q9RNB2]; 4-5 mcyE [UP:Q9RNB3]; 6-7 McyA [UP:Q9RNB1]; 8-9 McyB [UP:Q9RNB0]; 10 McyC [UP:Q9RNA9]

## Pathways
- Nonribosomal peptide structures (map01054)
- Bile secretion (map04976)

## Classification
- Lipids > PK  Polyketides > PK14 Non-ribosomal peptide/polyketide hybrids
- Natural toxins > Cyanotoxins > Peptides > Microcystins

## Comment
- 6 Ala is modified by N-methyldehydro. (i.e. N-Methyldehydroalanine, Mdha)
- 9 D-Asp is modified by erythro-beta-methyl. (i.e. D-erythro-beta-Methylaspartic acid, D-MeAsp)

## Cross-references
- CAS: 101043-37-2
- PubChem: 7745
